Regulon: argP regulon
Organism: Escherichia coli K-12 MG1655
Source: CoryneRegNet 7
Regulator gene: b2916, DNA-binding transcriptional dual regulator ArgP

Activated targets (13):
Operon starting at b3702
  - dnaN (b3701), beta sliding clamp: experimental (RegulonDB)
  - dnaA (b3702), chromosomal replication initiator protein DnaA: site GGACTCCACTCGAACAAAAG and ATTTAATGACCATAGACAAA and TTTACGCCGCATATTGGAAA, experimental (RegulonDB)
  - recF (b3700), recombination mediator protein RecF: experimental (RegulonDB)
Operon starting at b2234
  - yfaE (b2236), ferredoxin-like diferric-tyrosyl radical cofactor maintenance protein YfaE: experimental (RegulonDB)
  - nrdA (b2234), ribonucleoside-diphosphate reductase 1 subunit alpha: site ATTTAACAATAACCGAATAG and ATTCGCTTATATATTGACCA and TTTTTGCAATCATTAGCAAA and CTATTATGCCGTTCAAGAAA and TATGTGATGACTCGTGCTTA and TAAGCCATCTATATCAATTT, experimental (RegulonDB)
  - nrdB (b2235), ribonucleoside-diphosphate reductase 1 subunit beta: experimental (RegulonDB)
- lysP (b2156), lysine:H(+) symporter: site TAAGACACCTTCATGATCGC and CCAGGGATTATAAGTAAAGC, experimental (RegulonDB)
- gdhA (b1761), glutamate dehydrogenase: site GTTATGAGATTACTCTCGTT and ATTAATTTGCTTTCCTGGGT, experimental (RegulonDB)
Operon starting at b0168
  - dapD (b0166), tetrahydrodipicolinate succinylase: experimental (RegulonDB)
- dapB (b0031), 4-hydroxy-tetrahydrodipicolinate reductase: site TTTCACTGATATCCCTCCCT and GTTTATCATTAATTTCTAAT, experimental (RegulonDB)
- argO (b2923), L-arginine exporter: site TTATTAGCGGAAATTGATAA and TATTAATTGGCAATCAGAAA, experimental (RegulonDB)
- lysA (b2838), diaminopimelate decarboxylase: experimental (RegulonDB)
- lysC (b4024), aspartate kinase III: experimental (RegulonDB)

Repressed targets (1):
- argP (b2916), DNA-binding transcriptional dual regulator ArgP: site TATATGCAACCTGACACAAA and ATTGTGTCATAGTGCAGGAA, experimental (RegulonDB)
